Epm2a (MGI:MGI:1341085)
Organism: Mus musculus
Type: Gene Ontology causal activity model

Annotated activities:
- Epm2a has carbohydrate phosphatase activity [mutant phenotype: PMID 18040046]
- Epm2a has identical protein binding; input Epm2a [physical interaction: PMID 16971387]
- Epm2a acts causally upstream of or within autophagy [mutant phenotype: PMID 24914213]
- Epm2a acts causally upstream of or within negative regulation of gene expression [mutant phenotype: PMID 18824542]
- Epm2a acts causally upstream of or within glycogen metabolic process [mutant phenotype: PMID 24914213]
- Epm2a acts causally upstream of or within negative regulation of cell cycle [mutant phenotype: PMID 18824542]
- Epm2a acts causally upstream of or within autophagosome assembly [mutant phenotype: PMID 24430976]
- Epm2a acts causally upstream of or within L-glutamate transmembrane transport [mutant phenotype: PMID 26976331]
- Epm2a acts causally upstream of or within negative regulation of peptidyl-serine phosphorylation [mutant phenotype: PMID 18824542]
- Epm2a acts causally upstream of or within regulation of cell growth [mutant phenotype: PMID 18824542]
- Epm2a acts causally upstream of or within macromolecule metabolic process [mutant phenotype: PMID 23663739]
- Epm2a acts causally upstream of or within proteasome-mediated ubiquitin-dependent protein catabolic process [mutant phenotype: PMID 24914213]
- Epm2a acts causally upstream of or within calcium ion transport [mutant phenotype: PMID 28063983]
- Epm2a acts causally upstream of or within regulation of gene expression [mutant phenotype: PMID 28063983]
- Epm2a acts causally upstream of or within regulation of glycogen (starch) synthase activity [mutant phenotype: PMID 18040046]
- Epm2a acts causally upstream of or within regulation of proteasomal protein catabolic process [mutant phenotype: PMID 27107699]
- Epm2a acts causally upstream of or within regulation of protein import into nucleus [direct assay: PMID 16971387]
- Epm2a acts causally upstream of or within positive regulation of macroautophagy [genetic interaction: PMID 20453062]
- Epm2a acts causally upstream of or within glial cell proliferation [genetic interaction: PMID 28973665]
- Epm2a acts causally upstream of or within regulation of phosphorylation [mutant phenotype: PMID 18040046]
- Epm2a acts causally upstream of or within Wnt signaling pathway [mutant phenotype: PMID 16971387]
- Epm2a acts causally upstream of or within regulation of protein ubiquitination [genetic interaction: PMID 26976331]
- Epm2a acts causally upstream of or within regulation of protein localization to plasma membrane [genetic interaction: PMID 26976331]
- Epm2a acts causally upstream of or within nervous system development [mutant phenotype: PMID 12019206]
- Epm2a acts causally upstream of or within regulation of ubiquitin protein ligase activity [mutant phenotype: PMID 28063983]
- Epm2a acts causally upstream of or within negative regulation of TOR signaling [sequence orthology: GO_REF:0000008]
- Epm2a acts causally upstream of or within mitochondrion organization [mutant phenotype: PMID 28063983]
- Epm2a acts causally upstream of or within regulation of protein phosphorylation [mutant phenotype: PMID 18824542]
- Epm2a acts causally upstream of or within glycogen biosynthetic process [genetic interaction: PMID 28536304]
- Epm2a acts causally upstream of or within habituation [mutant phenotype: PMID 12019206]
- Epm2a acts causally upstream of or within regulation of protein kinase activity [mutant phenotype: PMID 24914213]
- Epm2a has phosphatase activity [direct assay: PMID 24430976]
- Epm2a has phosphoprotein phosphatase activity [direct assay: PMID 16971387]
- Epm2a has polysaccharide binding [direct assay: PMID 15102711]
- Epm2a has protein binding; input Prkn [physical interaction: PMID 28063983]
- Epm2a has protein serine/threonine phosphatase activity [direct assay: PMID 16971387]
- Epm2a has protein tyrosine phosphatase activity [direct assay: PMID 15541350]
- Epm2a has protein tyrosine/serine/threonine phosphatase activity [author statement supported by traceable reference: PMID 12019206]
- Epm2a has starch binding [direct assay: PMID 15102711]
Other statements:
- Epm2a (located in cytoplasm) [direct assay: PMID 17908927]
- Epm2a (located in cytoplasmic side of endoplasmic reticulum membrane) [direct assay: PMID 15102711]
- Epm2a (located in cytosol) [sequence orthology: PMID 12915448]
- Epm2a (located in dendrite) [direct assay: PMID 15102711]
- Epm2a (located in nucleus) [direct assay: PMID 17908927]
- Epm2a (located in perikaryon) [direct assay: PMID 15102711]